7tm d
Organism: Homo sapiens
Source: HPMR, functional category of intercellular communication
Parent category: receptor

Members (119):
OR10A4, OR10A5, OR10A7, OR10AD1, OR10G8, OR10G9, OR10H1, OR10H2, OR10H3, OR10H4, OR10J1, OR10J5, OR10Q1, OR10S1, OR10T2, OR10X1, OR10Z1, OR11A1, OR11H6, OR12D2, OR12D3, OR13C3, OR13C4, OR13C5, OR13C9, OR14A16, OR14C36, OR14L1, OR1A1, OR1A2, OR1D2, OR1D4, OR1E1, OR1E2, OR1F1, OR1F2P, OR1G1, OR1I1, OR1L8, OR1M1, OR1S1, OR1S2, OR2A4, OR2AG1, OR2AP1, OR2B11, OR2B2, OR2C1, OR2C3, OR2D2
OR2D3, OR2F1, OR2H1, OR2H2, OR2M5, OR2S2, OR2T10, OR2T12, OR2T34, OR2T4, OR2W1, OR2Y1, OR3A1, OR3A3, OR4C12, OR4D2, OR4F3, OR4K14, OR4L1, OR4S1, OR4S2, OR4X2, OR51A7, OR51B2, OR51B4, OR51E2, OR51F1, OR51L1, OR51S1, OR52A1, OR52B2, OR52R1, OR52W1, OR52Z1P, OR56B4, OR5A2, OR5AR1, OR5B21, OR5D18, OR5I1, OR5L1, OR5M3, OR5M8, OR5P2, OR5P3, OR5T2, OR5V1, OR6A2, OR6C6, OR6K6
OR6N1, OR6P1, OR6Q1, OR6T1, OR7A17, OR7A5, OR7C2, OR7D2, OR7D4, OR8B12, OR8B4, OR8B8, OR8H1, OR8I2, OR8K3, OR8K5, OR8U3, OR9G4, OR9I1